A biosynthetic gene cluster
Organism: Paenibacillus larvae subsp. larvae DSM 25430 (NCBI taxon 697284)
Biosynthetic class: NRPS, Type I
Locus: CP003355.1, positions 1841078-1878357
Annotation: completeness unknown, quality questionable.

Genes, in cluster order
ERIC2_c18750 (AHD05677.1; 2601 aa, - strand): nonribosomal peptide ligase subunit. predicted role: biosynthetic; domain order AMP-binding - PCP - Epimerization - TIGR01720 - Condensation_DCL - AMP-binding - PCP - Thioesterase
ERIC2_c18760 (AHD05678.1; 5369 aa, - strand): nonribosomal peptide ligase subunit. predicted role: biosynthetic; domain order AMP-binding - PCP - Epimerization - TIGR01720 - Condensation_DCL - AMP-binding - PCP - Epimerization - TIGR01720 - Condensation_DCL - AMP-binding - PCP - Condensation_LCL - AMP-binding - PCP - Condensation_LCL
ERIC2_c18770 (AHD05679.1; 3984 aa, - strand): putative non-ribosomal peptide ligase/ polyketide synthase hybrid. predicted role: biosynthetic; domain order CAL_domain - PCP - PKS_KS(Trans-AT-KS) - Trans-AT_docking - PP-binding - Aminotran_3 - Condensation_LCL - PCP - Condensation_LCL - AMP-binding - PCP - Condensation_LCL
ERIC2_c18780 (AHD05680.1; 399 aa, - strand): putative malonyl CoA-acyl carrier protein transacylase. predicted role: biosynthetic; domain order PKS_AT

Assembly line
Modules named Unk have no recorded position, so they may be out of order or listed twice.
Module Unk01 on ERIC2_c18750 (NRPS type1): adenylation selecting asparagine [Structure-based inference [doi:10.1002/cbic.201402139]]
Module Unk02 on ERIC2_c18750 (NRPS type1): adenylation selecting serine [Structure-based inference [doi:10.1002/cbic.201402139]]
Module Unk03 on ERIC2_c18760 (NRPS type1): adenylation selecting tyrosine [Structure-based inference [doi:10.1002/cbic.201402139]]
Module Unk04 on ERIC2_c18760 (NRPS type1): adenylation selecting asparagine [Structure-based inference [doi:10.1002/cbic.201402139]]
Module Unk05 on ERIC2_c18760 (NRPS type1): adenylation selecting glutamine [Structure-based inference [doi:10.1002/cbic.201402139]]
Module Unk06 on ERIC2_c18760 (NRPS type1): adenylation selecting proline [Structure-based inference [doi:10.1002/cbic.201402139]]
Module Unk07 on ERIC2_c18770 (NRPS type1): adenylation selecting asparagine [Structure-based inference [doi:10.1002/cbic.201402139]]

References: PMID 25069424, doi:10.1002/cbic.201402139

This cluster makes paenilarvin A, paenilarvin B, paenilarvin C (MIBiG BGC0000402).

Compounds
paenilarvin A: C52H81N13O14, 1111.6026 Da; SMILES CCC(C)CCCCCCCCCC[C@H]1CC(=O)N[C@H](C(=O)N[C@@H](C(=O)N[C@@H](C(=O)N[C@H](C(=O)N2CCC[C@@H]2C(=O)N[C@@H](C(=O)N[C@H](C(=O)N1)CC(=O)N)CC(=O)N)CCC(=O)N)CC(=O)N)CC3=CC=C(C=C3)O)CC(=O)N; database ids pubchem:139588779
paenilarvin B: C52H80N12O15, 1112.5866 Da; SMILES CCC(C)CCCCCCCCCC[C@H]1CC(=O)N[C@H](C(=O)N[C@@H](C(=O)N[C@@H](C(=O)N[C@H](C(=O)N2CCC[C@@H]2C(=O)N[C@@H](C(=O)N[C@H](C(=O)N1)CC(=O)N)CC(=O)N)CCC(=O)N)CC(=O)N)CC3=CC=C(C=C3)O)CC(=O)O; database ids pubchem:139588780
paenilarvin C: C50H77N13O14, 1083.5713 Da; SMILES CC(C)CCCCCCCCC[C@H]1CC(=O)N[C@H](C(=O)N[C@@H](C(=O)N[C@@H](C(=O)N[C@H](C(=O)N2CCC[C@@H]2C(=O)N[C@@H](C(=O)N[C@H](C(=O)N1)CC(=O)N)CC(=O)N)CCC(=O)N)CC(=O)N)CC3=CC=C(C=C3)O)CC(=O)N; database ids pubchem:139588781